Reaction: S-adenosyl-L-homocysteine (MNXM1102167) + an N2-methylguanine2445 in 23S rRNA (MNXM14405) + H(+) (MNXM1) = S-adenosyl-L-methionine (MNXM1363767) + a guanine2445 in 23S rRNA (MNXM14398)
Mass and charge balanced.
Compounds:
- S-adenosyl-L-homocysteine (MNXM1102167; chebi:57856), C14H20N6O5S, charge 0, SMILES NC1=NC=NC2=C1N=CN2[C@@H]1O[C@H](CSCC[C@H]([NH3+])C(=O)[O-])[C@@H](O)[C@H]1O
- an N2-methylguanine2445 in 23S rRNA (MNXM14405; metacycM:23S-RRNA-N2-METHYLGUANINE2445), C11H13N5O11P2*2, charge -2, SMILES [*]OP(=O)([O-])OC[C@H]1O[C@@H](N2C=NC3=C2N=C(NC)NC3=O)[C@H](O)[C@@H]1OP(=O)([O-])O[*]
- H(+) (MNXM1; mnx:PROTON), H, charge 1, SMILES [H+]
- S-adenosyl-L-methionine (MNXM1363767; chebi:59789), C15H23N6O5S, charge 1, SMILES C[S+](CC[C@H]([NH3+])C(=O)[O-])C[C@H]1O[C@@H](N2C=NC3=C2N=CN=C3N)[C@H](O)[C@@H]1O
- a guanine2445 in 23S rRNA (MNXM14398; metacycM:23S-rRNA-guanine-2445), C10H11N5O11P2*2, charge -2, SMILES [*]OP(=O)([O-])OC[C@H]1O[C@@H](N2C=NC3=C2N=C(N)NC3=O)[C@H](O)[C@@H]1OP(=O)([O-])O[*]

The same reaction in each source database:
- MetaCyc: S-adenosyl-L-methionine + a guanine2445 in 23S rRNA => an N2-methylguanine2445 in 23S rRNA + S-adenosyl-L-homocysteine + H+
- ModelSEED: S-Adenosyl-L-methionine + 23S-rRNA-guanine-2445 = S-Adenosyl-homocysteine + H+ + 23S-RRNA-N2-METHYLGUANINE2445

Names: S-adenosyl-L-methionine:23S rRNA (guanine2445-N2)-methyltransferase; 23S rRNA (guanine2445-N2)-methyltransferase; RXN-11574.c; rlmL (gene name); ycbY (gene name); 23S rRNA (guanine(2445)-N(2))-methyltransferase
EC numbers: 2.1.1.173 (23S rRNA (guanine(2445)-N(2))-methyltransferase)
Source identifiers: MetaCyc RXN-11574, ModelSEED rxn21964
MetaNetX MNXR117022
